Tamoxifen
Oreochromis niloticus, Comparative Toxicogenomics Database, MeSH D013629

Interactions in context:
- [Fadrozole co-treated with Tamoxifen] results in increased expression of CYP11B mRNA alternative form (PMID 19500584)
